TSC2: innate immunity interactions
Curated in InnateDB. Organism: Homo sapiens.

- AXIN1 interacts with TSC2 (physical association). coimmunoprecipitation, kidney cell line, PMID 15972957; affinity chromatography technology, PMID 12511557
- Complex of 3 interactors (physical association). anti tag coimmunoprecipitation, epithelial cell, lung, PMID 15066998
- Complex of 3 interactors (physical association). coimmunoprecipitation, kidney cell line, PMID 15355997
- Complex of 3 interactors (physical association). coimmunoprecipitation, kidney cell line, PMID 16043512
- Complex of 3 interactors (physical association). coimmunoprecipitation, kidney cell line, PMID 17658474; anti tag coimmunoprecipitation, kidney cell line, PMID 17658474; pull down, kidney cell line, PMID 17658474
- Complex of 4 interactors (phosphorylation reaction). protein kinase assay, kidney cell line, PMID 18411301
- NEFL interacts with TSC2 (physical association). pull down, epithelial cell, cervical cancer cell line, PMID 12226091
- Phosphorylation of TSC2 by GSK3B (phosphorylation; GSK3B as enzyme, TSC2 as enzyme target). in-gel kinase assay, kidney cell line, PMID 16959574
- RHEB interacts with TSC2 (physical association). pull down, kidney cell line, PMID 15854902; affinity chromatography technology, PMID 12842888; affinity chromatography technology, PMID 15854902
- TSC1 interacts with TSC2 (physical association). coimmunoprecipitation, epithelial cell, breast adenocarcinoma cell line, PMID 17693255; two hybrid, PMID 12176984; two hybrid, PMID 9580671; two hybrid, PMID 11741833; coimmunoprecipitation, PMID 15851026
- TSC1 interacts with TSC2 (physical association). coimmunoprecipitation, kidney cell line, PMID 18411301; coimmunoprecipitation, epithelial cell, cervical cancer cell line, PMID 12176984; coimmunoprecipitation, kidney cell line, PMID 14551205; coimmunoprecipitation, kidney cell line, PMID 15963462; coimmunoprecipitation, endothelial cell, umbilical vein endothelial cell line, PMID 17077083; coimmunoprecipitation, fibroblast, kidney, PMID 11175345; anti tag coimmunoprecipitation, kidney cell line, PMID 15851513; anti tag coimmunoprecipitation, kidney cell line, PMID 15851026; coimmunoprecipitation, kidney cell line, PMID 15851026; anti bait coimmunoprecipitation, PMID 20412061; anti bait coimmunoprecipitation, PMID 21134130; affinity chromatography technology, PMID 11175345; affinity chromatography technology, PMID 17658474; affinity chromatography technology, PMID 11290735; affinity chromatography technology, PMID 16424383; affinity chromatography technology, PMID 12167664; affinity chromatography technology, PMID 12511557; affinity chromatography technology, PMID 14651849; affinity chromatography technology, PMID 17077083; affinity chromatography technology, PMID 16339216; affinity chromatography technology, PMID 10807585; affinity chromatography technology, PMID 16636147; affinity chromatography technology, PMID 9580671; affinity chromatography technology, PMID 15851026; affinity chromatography technology, PMID 15340059; affinity chromatography technology, PMID 11741832; affinity chromatography technology, PMID 15963462; affinity chromatography technology, PMID 10915759; affinity chromatography technology, PMID 14551205; affinity chromatography technology, PMID 11741833; affinity chromatography technology, PMID 16464865; affinity chromatography technology, PMID 15851513; affinity chromatography technology, PMID 20166753
- TSC2 interacts with CALM3 (physical association). far western blotting, PMID 11811958
- TSC2 interacts with CCNA2 (physical association). coimmunoprecipitation, carcinoma cell line, PMID 11444800
- TSC2 interacts with CCNB1 (physical association). coimmunoprecipitation, carcinoma cell line, PMID 11444800
- TSC2 interacts with CDK1 (physical association). coimmunoprecipitation, carcinoma cell line, PMID 11444800
- TSC2 interacts with CDKN1B (physical association). coimmunoprecipitation, kidney cell line, PMID 15355997; anti tag coimmunoprecipitation, kidney cell line, PMID 15355997; anti tag coimmunoprecipitation, kidney cell line, PMID 17470459; affinity chromatography technology, PMID 15355997; affinity chromatography technology, PMID 17470459
- TSC2 interacts with CUL4A (physical association). coimmunoprecipitation, epithelial cell, osteosarcoma cell line, PMID 18381890
- TSC2 interacts with Cdkn1b (physical association). coimmunoprecipitation, kidney cell line, PMID 15355997
- TSC2 interacts with DAPK1 (physical association). coimmunoprecipitation, epithelial cell, cervical cancer cell line, PMID 18974095; anti tag coimmunoprecipitation, epithelial cell, cervical cancer cell line, PMID 18974095; anti tag coimmunoprecipitation, PMID 21134130
- TSC2 interacts with DVL2 (physical association). coimmunoprecipitation, kidney cell line, PMID 15972957
- TSC2 interacts with ESR1 (physical association). anti tag coimmunoprecipitation, kidney cell line, PMID 15039427; pull down, PMID 15039427; coimmunoprecipitation, respiratory smooth muscle, PMID 15851513; pull down, PMID 15851513; anti tag coimmunoprecipitation, kidney cell line, PMID 15851513; affinity chromatography technology, PMID 15039427
- TSC2 interacts with FOXO1 (physical association). anti tag coimmunoprecipitation, endothelial cell, umbilical vein endothelial cell line, PMID 17077083; affinity chromatography technology, PMID 17077083
- TSC2 interacts with Foxo1 (physical association). two hybrid, PMID 17077083; coimmunoprecipitation, brown fat cell, brown adipose tissue, PMID 17077083
- TSC2 interacts with GSK3B (physical association). coimmunoprecipitation, kidney cell line, PMID 12511557; coimmunoprecipitation, kidney cell line, PMID 15972957; affinity chromatography technology, PMID 12511557
- TSC2 interacts with HSPA1B (physical association). coimmunoprecipitation, kidney cell line, PMID 15963462
- TSC2 interacts with HSPA8 (physical association). coimmunoprecipitation, kidney cell line, PMID 15963462
- TSC2 interacts with INADL (physical association). two hybrid, PMID 17234746; coimmunoprecipitation, epithelial cell, colorectal adenocarcinoma cell line, PMID 17234746; pull down, fibroblast, kidney, PMID 17234746
- TSC2 interacts with MAPK1 (physical association). coimmunoprecipitation, kidney cell line, PMID 15851026; affinity chromatography technology, PMID 15851026
- TSC2 interacts with MAPKAP1 (physical association). anti tag coimmunoprecipitation, kidney cell line, PMID 18411301
- TSC2 interacts with MLST8 (physical association). anti tag coimmunoprecipitation, kidney cell line, PMID 18411301
- TSC2 interacts with MYCBP2 (physical association). coimmunoprecipitation, epithelial cell, cervical cancer cell line, PMID 19000755; two hybrid, PMID 14559897; pull down, kidney cell line, PMID 14559897
- TSC2 interacts with PLK1 (physical association). coimmunoprecipitation, kidney cell line, PMID 16339216; anti tag coimmunoprecipitation, kidney cell line, PMID 16339216; affinity chromatography technology, PMID 16339216
- TSC2 interacts with PPP2CA (physical association). anti tag coimmunoprecipitation, fibroblast, lung, PMID 18487611
- TSC2 interacts with RICTOR (physical association). anti tag coimmunoprecipitation, kidney cell line, PMID 18411301
- TSC2 interacts with YWHAE (physical association). pull down, kidney cell line, PMID 16636147; affinity chromatography technology, PMID 17979178; affinity chromatography technology, PMID 19608861
- TSC2 interacts with YWHAG (physical association). pull down, epithelial cell, breast adenocarcinoma cell line, PMID 12438239; coimmunoprecipitation, PMID 12438239
- TSC2 interacts with YWHAQ (physical association). anti tag coimmunoprecipitation, kidney cell line, PMID 17470459; affinity chromatography technology, PMID 17353931; affinity chromatography technology, PMID 20618440
- TSC2 interacts with YWHAZ (physical association). two hybrid, PMID 12176984; pull down, epithelial cell, cervical cancer cell line, PMID 12176984; coimmunoprecipitation, brain, PMID 12176984; two hybrid, PMID 12468542; pull down, PMID 15161933; affinity chromatography technology, PMID 22001647
- TSC2 interacts with Ywhab (physical association). pull down, epithelial cell, cervical cancer cell line, PMID 12176984
- TSC2 interacts with Ywhae (physical association). pull down, epithelial cell, cervical cancer cell line, PMID 12176984
- TSC2 interacts with Ywhag (physical association). pull down, epithelial cell, cervical cancer cell line, PMID 12176984
- TSC2 interacts with Ywhah (physical association). pull down, epithelial cell, cervical cancer cell line, PMID 12176984
- TSC2 interacts with Ywhaq (physical association). pull down, epithelial cell, cervical cancer cell line, PMID 12176984
- TSC2 physically interacts with NEK1 (physical interaction). two hybrid, PMID 14690447
- YWHAB interacts with TSC2 (physical association). coimmunoprecipitation, kidney cell line, PMID 12364343; affinity chromatography technology, PMID 16636147; affinity chromatography technology, PMID 12468542; affinity chromatography technology, PMID 12364343; affinity chromatography technology, PMID 12176984; affinity chromatography technology, PMID 12582162; affinity chromatography technology, PMID 15324660; two hybrid, PMID 12468542; coimmunoprecipitation, PMID 12468542; coimmunoprecipitation, PMID 15324660; affinity chromatography technology, PMID 24255178